Relations of Homo sapiens SPI1 in Comparative Toxicogenomics Database, through Pathway Commons
Gene-to-gene relations here were derived automatically, often by joining two papers through a shared chemical. They need not mean that one gene acts on the other.

SPI1 controls expression of ATG3 [PMID 29743969]; ATG4D [PMID 29743969]; ATG5 [PMID 29743969].
SPI1 has its expression controlled by PML; RARA.
SPI1 has its state changed by ALDH1A1 [PMID 16352814, 27793605]; ALDH1A2 [PMID 10862743, 12547725, 16166285, 16352814, 16368932, 16818722 and 4 more]; ALDH1A3 [PMID 16207763, 16352814, 16836633, 17473173, 17526768, 18831967 and 1 more]; CYP26A1 [PMID 16352814, 18059332]; CYP26B1 [PMID 16352814, 29379198]; HCAR2 [PMID 16352814, 16386710]; HCAR3 [PMID 16352814, 16386710]; HMOX1 [PMID 16352814, 21660147]; PPARG [PMID 16352814]; PTGDS [PMID 16352814, 16386710]; PTGS1 [PMID 16352814, 16386710]; RDH10 [PMID 16352814, 16982809]; SDR16C5 [PMID 16352814, 27793605].
SPI1 is affected by 2-bromohexadecanoic acid [PMID 30076181]; 3-phenoxybenzoic acid [PMID 29945211]; 5-aza-2'-deoxycytidine [PMID 17545613]; Aflatoxin B2 alpha [PMID 30157460]; Arsenic Trioxide [PMID 26046465]; N-acetyl-L-cysteine [PMID 29945211]; SCH772984 [PMID 32822868]; T-2 toxin [PMID 34581912]; aflatoxin B1 [PMID 30157460]; all-trans-retinoic acid [PMID 16352814, 17218384, 17361223, 29945211, 30076181, 33167477]; benzo[a]pyrene [PMID 20624995, 27901495]; benzo[e]pyrene [PMID 30157460]; bisphenol A [PMID 14555285, 32145629, 32156529]; copper(II) sulfate [PMID 19549813]; crocidolite asbestos [PMID 23634900]; cypermethrin [PMID 29945211]; fluorotelomer alcohol [PMID 30794351]; fragrance [PMID 24768652]; hydroquinone [PMID 16642264]; indirubin [PMID 16115123]; methapyrilene [PMID 30157460]; nickel atom [PMID 24768652, 25583101]; nickel dichloride [PMID 26044615]; ozone [PMID 35430440]; phorbol 13-acetate 12-myristate [PMID 18418899].
SPI1 is affected by pomalidomide [PMID 15292067, 16373662]; tebuconazole [PMID 30458266]; testosterone [PMID 33359661]; valproic acid [PMID 29154799].
SPI1 is in a complex with CEBPB; POU2F1.